# mmu-miR-3097-5p

Organism: Mus musculus
Source: miRTarBase
Content: experimentally tested microRNA to target interactions; genes are those of the organism named

Weak evidence from HITS-CLIP, PMID 21258322 (3):
- Ca5b (carbonic anhydrase 5B)
- Cyb5d2 (cytochrome b5 domain containing 2)
- Kdm4a (lysine (K)-specific demethylase 4A)

Weak evidence from HITS-CLIP, PMID 23142080 (4):
Gpm6a Rnf157 Slc6a2 Ubl3

Weak evidence from HITS-CLIP, PMID 23597149 (4):
Zscan29, Dgkg, Syt2, Slc12a5

Weak evidence from HITS-CLIP, PMID 25083871 (6):
1810030O07Rik, Raph1, Slc8a3, Tlr4, Tnpo3, Zkscan8
